Receptor: Lamb1
Organism: Mus musculus
Protein name: Laminin subunit beta-1

Ligands in cell-cell communication lists:
Dag1 (Dystroglycan 1): listed by Baccin 2020; most lists have ligand and receptor the other way round; ecm ligand; curators' verdict: correct; PMID 1741056